Data on one enzyme class from the literature (BRENDA)
Natural substrates and products in Homo sapiens: 3'-phosphoadenylyl sulfate + [heparan sulfate]-glucosamine -> adenosine 3',5'-diphosphate + [heparan sulfate]-glucosamine 3-sulfate [Shworak 1999]; 3'-phosphoadenylyl sulfate + [heparan sulfate]-glucosamine -> adenosine 3',5'-diphosphate + [heparan sulfate]-glucosamine 3-sulfate (does not make active heparan sulfate, transfers sulfate to GlcA2S-GlcNS and IdoA2S-GlcNS) [Liu 1999]; 3'-phosphoadenylyl sulfate + [heparan sulfate]-glucosamine -> adenosine 3',5'-bisphosphate + [heparan sulfate]-glucosamine 3-sulfate [O'Donnell 2006, Hwang 2013, Teixeira 2020, Denys 2019]; modification of heparan sulfate and the ability of 3-OST-2 to generate receptors for both wild-types and some mutant forms of HSV-1, spreading of receptors mediating cell-to-cell fusion [O'Donnell 2006]
Substrates and products in Homo sapiens: HSV-1 glycoprotein gD, both the wild-type and the mutant Rid1 form, can interact with [heparan sulfate]-glucosamine 3-sulfate generated by HS 3-OST-2, overview [O'Donnell 2006]
Activators (+) in Homo sapiens: 5-aza-2'-deoxycytidine (exposure of chondrosarcoma cells to the DNA-methyltransferase inhibitor 5-Aza-dc up-regulates expression of 3-OST2 mRNA) [Bui 2010]
Function in Homo sapiens: physiological function (enzyme expression in lung cancer cells H460 and H23 inhibits cell migration, invasion, cell proliferation) [Hwang 2013]; physiological function (the enzyme is involved in heparan sulfate biosynthesis) [Ushakov 2017]; malfunction (influence of HS3ST2 overexpression on the CSC phenotype in breast cancer cell lines representative of the triple-negative (MDA-MB-231) and hormone-receptor positive subtype (MCF-7). The CD44+/CD24-/low phenotype is significantly reduced in MDA-MB-231 cells after overexpression of the enzyme, remaining unaltered in MCF-7 cells. Colony and spheroid formation are increased after HS3ST2 overexpression in MCF-7 cells. The phenotypic changes are associated with complex changes in the expression of the stemness-associated notch and Wnt-signaling pathways constituents, syndecans, heparanase and Sulf1. Heparan sulfotransferase subtype-specific impact of HS modifications on the CSC phenotype of triple-negative and hormone receptor positive breast cancer model cell lines. In MDA-MB-231 cells, ALDH1 activity increases from 2.88% in the control transfected cells to 5.36% after overexpression of HS3ST2 overexpressing cells) [Teixeira 2020]; metabolism (high sulfation degree of heparan mediates functional interactions with positively charged amino acids in proteins. 2-O-sulfation of iduronic acid and 3-O-sulfation of glucosamine in heparan sulfate (HS) are mediated by the sulfotransferases HS2ST and HS3ST, respectively, which are dysregulated in several cancers. Both sulfotransferases regulate breast cancer cell viability and invasion. The syndecan family of HSPGs and the Notch pathway are part of the regulatory circuit of HS sulfotransferases. The expression levels of several genes are altered by overexpression of HS3ST2, breast cancer cell transcriptome analysis, overview) [Teixeira 2020]; physiological function (the sulfotransferase HS3ST2 regulates breast cancer cell viability and invasion. It catalyzes the 3-O-sulfation of glucosamine in heparan sulfate. 3-O-sulfation of glucosamine is the rarest heparan sulfate (HS) modification step, yet strongly mediating selective cellular processes) [Teixeira 2020]; evolution (HS3STs represent the largest family of HS-modifying enzymes, and yet the reaction of 3-O-sulfation is the rarest maturation step, when compared to other sulfations. Seven HS3STs have been characterized in human, for which the expression is dependent on cell type and tissue environment) [Denys 2019]
Function in Homo sapiens: malfunction (expression of the genes encoding HS-modifying enzymes is frequently dysregulated in cancer and other diseases. The enzymes show either anti-oncogenic or tumor-promoting effects. The 5' region of the HS3ST2 gene is hypermethylated in tumor tissue but not in surrounding non-cancerous tissue. The expression level of HS3ST2 is markedly reduced in the cancer sample compared with the matched normal counterpart. Reversing methylation restores the expression of the enzyme, confirming the silencing effect of gene methylation. Moreover, HS3ST2 gene hypermethylation is detected in the majority of primary breast cancer samples analysed, and also in human colon, lung and pancreatic cancers. Hypermethylation s found at high frequency in gastric, breast, colorectal, prostate and cervix cancers, as well as in hematological neoplasms. In breast and cervix, hypermethylation of the HS3ST2 gene occurs early during malignant transformation, suggesting a correlation between HS3ST2 silencing and progression of the disease. The exogenous reexpression of HS3ST2 is efficient to inhibit cell migration, invasion and proliferation in various lung cancer cell lines. But the tumor size is not significantly different between patients with HS3ST2 gene hypermethylation and those without, in spite of the anti-proliferative property of HS3ST2 observed in vitro. Re-expression of HS3ST2 in MDA-MB-231 cells leads to an increase in cell viability and invasion, MDA-MB-231 cells carrying HS3ST2 expression display a significant increase in proliferation and survival) [Denys 2019]; metabolism (HS3ST-mediated 3-O-sulfation leads to at least two distinct forms of 3-O-sulfated motifs. HS3ST1 and HS3ST5 participate in the generation of anticoagulant-active HS/heparin sequences for antithrombin-III, while HS3ST2, HS3ST3A, HS3ST3B, HS3ST4, and HS3ST6 are described to provide the HS-binding motifs for the glycoprotein gD of herpes simplex virus-1 (HSV-1). HS3ST regulations in cancer cells, cell proliferation, and tumor progression, overview) [Denys 2019]; to date, only a few ligands are known to selectively interact with 3-O-sulfated motifs, whereas hundreds of HS-binding proteins have been identified [Denys 2019]; physiological function (isozymes HS3ST2, HS3ST3B, and HS3ST4 may exhibit a broader selectivity. Re-expression of HS3ST2 in MDA-MB-231 cells leads to an increase in cell viability and invasion, MDA-MB-231 cells carrying HS3ST2 expression display a significant increase in proliferation and survival. Consistent with a proinvasive phenotype, Erk1/2 and beta-catenin signalling is upregulated in HS3ST2-expressing cells in an HS-dependent manner. The tumor-promoting effects of HS3ST2, HS3ST3B, and HS3ST4 are related to sustained activation of Src, Akt, and NF-kappaB, and upregulation of the anti-apoptotic proteins survivin and XIAP. Importantly, all these signalling molecules have been well described to play a critical role in promoting tumor growth and resistance to apoptosis) [Denys 2019]
Expression in Homo sapiens: up-regulated (exposure of chondrosarcoma cells to 5-aza-2'-deoxycytidine up-regulates expression of 3-OST2 mRNA) [Bui 2010]; down-regulated (the overall transcriptional activity of the main heparan sulfate biosynthesis-involved genes (EXT1, EXT2, NDST1, NDST2, GLCE, HS2ST1, HS3ST1, HS3ST2, HS6ST1, HS6ST2, SULF1, SULF2, HPSE) is decreased by 1.5-2fold in Grade II-III glioma (p < 0.01) and by 3-fold in Grade IV glioma (glioblastoma multiforme, GBM) (p < 0.05), as compared with the para-tumourous tissue) [Ushakov 2017]; expression of the genes encoding HS-modifying enzymes is frequently dysregulated in cancer and other diseases [Denys 2019]
Source tissue in Homo sapiens: brain (brain exclusive expression) [Shworak 1999]; blood [Miyamoto 2003]; breast [Miyamoto 2003]; breast cancer cell [Miyamoto 2003, Teixeira 2020]; colon [Miyamoto 2003, Denys 2019]; colonic cancer cell [Miyamoto 2003]; lung [Miyamoto 2003, Denys 2019]; lung cancer cell [Miyamoto 2003]; MCF-7 cell (breast cancer cell line) [Miyamoto 2003]; MDA-MB-231 cell (breast cancer cell line) [Miyamoto 2003]; MDA-MB-468 cell (breast cancer cell line) [Miyamoto 2003]; pancreas [Miyamoto 2003]; pancreatic cancer cell [Miyamoto 2003]; SK-BR-3 cell (breast cancer cell line) [Miyamoto 2003]; T-47D cell (breast cancer cell line) [Miyamoto 2003]; YMB-1-E cell (breast cancer cell line) [Miyamoto 2003]; ZR-75-1 cell (breast cancer cell line) [Miyamoto 2003]; brain [O'Donnell C.D.; Tiwari 2005]; chondrosarcoma cell (H-EMC-SS chondrosarcoma cell) [Bui 2010]; A-549 cell [Hwang 2013]; bronchial epithelial cell [Hwang 2013]; H-1650 cell [Hwang 2013]; H-226 cell [Hwang 2013]; H-23 cell [Hwang 2013]; H-460 cell [Hwang 2013]; H-520 cell [Hwang 2013]; non-small cell lung cancer cell [Hwang 2013]; glioma cell [Ushakov 2017]; cancer stem cell (CSC) [Teixeira 2020]; MCF-7 cell [Teixeira 2020]; MDA-MB-231 cell [Teixeira 2020]; cerebellum [Denys 2019]; cerebral cortex (high expression level) [Denys 2019]; isozyme HS3ST2 is not expressed in cell lines representative of the different molecular breast cancer subgroups [Denys 2019]; placenta [Denys 2019]; small intestine [Denys 2019]; spleen [Denys 2019]; stomach [Denys 2019]; testis [Denys 2019]
Variants in Homo sapiens: expression of 3-OST-2 renders CHO-K1 cell, which are normally resistant, susceptible to viral entry of wild-type and a Q27P mutant, Rid1, forms of HSV-1, requiring the gD receptors, Rid1 mutation at gD prevents its entry via some receptors including HVEM and 3-OS HS generated by 3-OST-3, overview [O'Donnell 2006]
Cloning in Homo sapiens: expression in COS-7 cells [Shworak 1999]; expression in CHO-K1 cells [O'Donnell C.D.; Tiwari 2005]; 3-OST-2, transient expression in CHO-K1 cells [O'Donnell 2006]; gene HS3ST2, quantitative real-time PCR enzyme expression analysis, recombinant overexpression in MDA-MB-231 and MCF-7 cells, cell transcriptome analysis, overview. The expression levels of several genes are altered by overexpression of HS3ST2 [Teixeira 2020]
Application in Homo sapiens: medicine (Silencing of the 3-OST-2 gene is present in a wide range of human cancers. Possible diagnostic and potentially therapeutic value.) [Miyamoto 2003]; medicine (possible role of 3-OST-2 in the spread of HSV-1 infection in the brain) [O'Donnell C.D.; Tiwari 2005]; medicine (the results provide evidence for specific epigenetic regulation of 3-OST genes resulting in altered heparan sulfate proteoglycans and point to a defect of heparan sulfate-3-O-sulfation as a factor in cancer progression) [Bui 2010]; medicine (enzyme hypermethylation is an independent prognostic indicator for overall survival in node-negative stage I-II non-small cell lung cancer) [Hwang 2013]
Natural substrates and products in Danio rerio: 3'-phosphoadenylyl sulfate + [heparan sulfate]-glucosamine -> adenosine 3',5'-bisphosphate + [heparan sulfate]-glucosamine 3-sulfate [Cadwallader 2006, Yakoub 2014]; heparan sulfate chains contain sulfated domains termed the HS fine structure, which gives HS specific binding affinities for extracellular ligands, heparan sulfate 3-O-sulfotransferases catalyze the transfer of sulfate groups to the 3-O position of glucosamine residues of heparan sulfate, a rare, but essential heparan sulfate chain modification required for HS fine structure [Cadwallader 2006]
Function in Danio rerio: physiological function (3-O-sulfotransferase-2-generated heparan sulfate serves as a receptor during herpes simplex virus type-1 entry and spread. The enzyme plays a role in HSV-1 pathogenesis) [Baldwin 2013]; physiological function (isoform 3-OST-2 mediates herpes simplex virus-1 entry and spread) [Yakoub 2014]
Source tissue in Danio rerio: embryo (at different developmental stages, expression pattern, overview) [Cadwallader 2006]; developmental expression analysis of the 3-OST gene family, mRNA expression patterns in several tissues/organs throughout early zebrafish development, including early cleavage stages, somites, brain, internal body organ primordial, and pectoral fin development, overview [Cadwallader 2006]; brain (the enzyme is predominantly expressed in brain) [Baldwin 2013]; embryo [Yakoub 2014]
Cloning in Danio rerio: DNA and amino acid sequence determination and analysis and developmental expression analysis of the 3-OST gene family, sequence comparisons, phylogentic analysis, overview [Cadwallader 2006]; expressed in CHO-K1 cells [Baldwin 2013]
Natural substrates and products in Drosophila melanogaster: 3'-phosphoadenylyl sulfate + [heparan sulfate]-glucosamine -> adenosine 3',5'-bisphosphate + [heparan sulfate]-glucosamine 3-sulfate (product: i.e. HSgD+, 3-O-sulfated motifs that bind the gD envelope protein of Herpes simplex virus 1 mediating the viral cellular entry, overview) [Lawrence 2007]; a gD-type-3-OST isozyme is essential for a conserved neurogenic signaling pathway regulated by Notch [Lawrence 2007]
Substrates and products in Drosophila melanogaster: 3'-phosphoadenylyl sulfate + [heparan sulfate]-glucosamine -> adenosine 3',5'-bisphosphate + [heparan sulfate]-glucosamine 3-sulfate (product: i.e. HSgD+, 3-O-sulfated motifs that bind the gD envelope protein of Herpes simplex virus 1) [Lawrence 2007]
Localisation in Drosophila melanogaster: membrane (transmembrane enzyme with a short cytoplasmic tail at the N-terminus) [Lawrence 2007]
Source tissue in Drosophila melanogaster: brain (gD-type-3-OST-2 is one of the major enzymes) [Lawrence 2007]; neuronal tissue distribution of 3-O-sulfotransferases, overview [Lawrence 2007]; neuron (of trigeminal ganglia, gD-type-3-OST-2 is one of the major enzymes, highly located in neuronal cell bodies not in axons, overview) [Lawrence 2007]
Cloning in Drosophila melanogaster: gD-type-3-OST-2, DNA and amino acid sequence determination and sequence comparisons, neuronal tissue expression analysis [Lawrence 2007]

Enzyme: EC 2.8.2.29: [heparan sulfate]-glucosamine 3-sulfotransferase 2.
MetaCyc pathways: heparan sulfate biosynthesis
Protein in Homo sapiens: studied in [Shworak 1999, Liu 1999, Miyamoto 2003, O'Donnell C.D.; Tiwari 2005, Bui 2010, Hwang 2013]; HS3ST2 (Q9Y278) [O'Donnell 2006, Ushakov 2017, Teixeira 2020, Denys 2019]
Names used in Homo sapiens: 3-O-sulfotransferase-2 [O'Donnell 2006]; 3-OST-2 [O'Donnell 2006]; heparan sulfate 3-O-sulfotransferase 2 [O'Donnell 2006, Bui 2010]; HS 3-OST-2 [O'Donnell 2006]; 3-OST2 [Bui 2010]; heparan sulfate (glucosamine) 3-O-sulfotransferase 2 [Hwang 2013]; HS3ST2 [Hwang 2013, Ushakov 2017, Teixeira 2020, Denys 2019]; heparan sulfate 3-O-sulfotransferase [Denys 2019]
Protein in Danio rerio: studied in [Cadwallader 2006, Baldwin 2013, Yakoub 2014]
Names used in Danio rerio: 3-OST-2 [Cadwallader 2006, Baldwin 2013, Yakoub 2014]; HS 3-O-sulfotransferase 2 [Cadwallader 2006]; the enzyme belongs to the 3-OST gene family with two distinct 3-OST family subgroups [Cadwallader 2006]; heparan sulfate 3-O-sulfotransferase 2 [Baldwin 2013]; heparan sulfate 3-O-sulfotransferase [Yakoub 2014]
Protein in Drosophila melanogaster: studied in [Lawrence 2007]
Names used in Drosophila melanogaster: gD-type 3-O-sulfotransferase-2 [Lawrence 2007]; gD-type-3-OST-2 [Lawrence 2007]; the enzyme belongs to the family of 3-O-sulfotransferases [Lawrence 2007]

References:
[Shworak 1999] Shworak, N.W.; Liu, J.; Petros, L.M.; Zhang, L.; Kobayashi, M.; Copeland, N.G.; Jenkins, N.A.; Rosenberg, R.D. Multiple isoforms of heparan sulfate D-glucosaminyl 3-O-sulfotransferase (1999), J. Biol. Chem., 274, 5170-5184.
[Liu 1999] Liu, J.; Shworak, N.W.; Sinay, P.; Schwartz, J.J.; Zhang, L.; Fritze, L.M.S.; Rosenberg, R.D. Expression of heparan sulfate D-glucosaminyl 3-O-sulfotransferase isoforms reveals novel substrate specificities (1999), J. Biol. Chem., 274, 5185-5192.
[Miyamoto 2003] Miyamoto, K.; Asada, K.; Fukutomi, T.; Okochi, E.; Yagi, Y.; Hasegawa, T.; Asahara, T.; Sugimura, T.; Ushijima, T. Methylation-associated silencing of heparan sulfate D-glucosaminyl 3-O-sulfotransferase-2 (3-OST-2) in human breast, colon, lung and pancreatic cancers (2003), Oncogene, 22, 274-280.
[O'Donnell C.D.; Tiwari 2005] O'Donnell C.D.; Tiwari, V.; Oh, M.J.; Shukla, D. A role for heparan sulfate 3-O-sulfotransferase isoform 2 in herpes simplex virus type 1 entry and spread (2005), Virology, 346 Iss 2, 452-459.
[Cadwallader 2006] Cadwallader, A.B.; Yost, H.J. Combinatorial expression patterns of heparan sulfate sulfotransferases in zebrafish: I. The 3-O-sulfotransferase family (2006), Dev. Dyn., 235, 3423-3431.
[Lawrence 2007] Lawrence, R.; Yabe, T.; Haj Mohammadi, S.; Rhodes, J.; McNeely, M.; Liu, J.; Lamperti, E.D.; Toselli, P.A.; Lech, M.; Spear, P.G.; Rosenberg, R.D.; Shworak, N.W. The principal neuronal gD-type 3-O-sulfotransferases and their products in central and peripheral nervous system tissues (2007), Matrix Biol., 26, 442-455.
[O'Donnell 2006] O'Donnell, C.D.; Tiwari, V.; Oh, M.; Shukla, D. A role for heparan sulfate 3-O-sulfotransferase isoform 2 in herpes simplex virus type 1 entry and spread (2006), Virology, 346, 452-459.
[Bui 2010] Bui, C.; Ouzzine, M.; Talhaoui, I.; Sharp, S.; Prydz, K.; Coughtrie, M.W.; Fournel-Gigleux, S. Epigenetics: methylation-associated repression of heparan sulfate 3-O-sulfotransferase gene expression contributes to the invasive phenotype of H-EMC-SS chondrosarcoma cells (2010), FASEB J., 24, 436-450.
[Baldwin 2013] Baldwin, J.; Antoine, T.E.; Shukla, D.; Tiwari, V. Zebrafish encoded 3-O-sulfotransferase-2 generated heparan sulfate serves as a receptor during HSV-1 entry and spread (2013), Biochem. Biophys. Res. Commun., 432, 672-676.
[Yakoub 2014] Yakoub, A.M.; Rawal, N.; Maus, E.; Baldwin, J.; Shukla, D.; Tiwari, V. Comprehensive analysis of herpes simplex virus 1 (HSV-1) entry mediated by zebrafish 3-O-sulfotransferase isoforms: implications for the development of a zebrafish model of HSV-1 infection (2014), J. Virol., 88, 12915-12922.
[Hwang 2013] Hwang, J.A.; Kim, Y.; Hong, S.H.; Lee, J.; Cho, Y.G.; Han, J.Y.; Kim, Y.H.; Han, J.; Shim, Y.M.; Lee, Y.S.; Kim, D.H. Epigenetic inactivation of heparan sulfate (glucosamine) 3-O-sulfotransferase 2 in lung cancer and its role in tumorigenesis (2013), PLoS ONE, 8, e79634.
[Ushakov 2017] Ushakov, V.; Tsidulko, A.; De La Bourdonnaye, G.; Kazanskaya, G.; Volkov, A.; Kiselev, R.; Kobozev, V.; Kostromskaya, D.; Gaytan, A.; Krivoshapkin, A.; Aidagulova, S.; Grigorieva, E. Heparan sulfate biosynthetic system is inhibited in human glioma due to EXT1/2 and HS6ST1/2 down-regulation (2017), Int. J. Mol. Sci., 18, 2301 .
[Teixeira 2020] Teixeira, F.; Vijaya Kumar, A.; Kumar Katakam, S.; Cocola, C.; Pelucchi, P.; Graf, M.; Kiesel, L.; Reinbold, R.; Pavao, M.; Greve, B.; Goette, M. The heparan sulfate sulfotransferases HS2ST1 and HS3ST2 are novel regulators of breast Cancer stem-cell Properties (2020), Front. Cell Dev. Biol., 8, 559554 .
[Denys 2019] Denys, A.; Allain, F. The emerging roles of heparan sulfate 3-O-sulfotransferases in cancer (2019), Front. Oncol., 9, 507 .